ZAP70 (Homo sapiens): relations recorded in INOH
The pairs below are inferred automatically from reactions and complexes. Any citations are for those, not for the pair itself. Where INOH names a whole class, such as kinases, every member is listed, tested or not.

ZAP70 changes the state of AKT1 [PMID 13678960, 15996891, 16303314]; AKT2 [PMID 13678960, 15996891, 16303314]; AKT3 [PMID 13678960, 15996891, 16303314].
ZAP70 controls phosphorylation of AKT1 [PMID 15996891, 16303314]; AKT2 [PMID 15996891, 16303314]; AKT3 [PMID 15996891, 16303314].
ZAP70 has its phosphorylation controlled by LCK [PMID 7642520, 7781602, 7961936, 8756661, 9685404, 10037717 and 72 more].
ZAP70 has its state changed by LCK [PMID 7642520, 7781602, 7961936, 8520027, 8756661, 9685404 and 74 more].